Organism: Homo sapiens
Source: CORUM
Cell line: HEK-293T cells
Purification: coimmunoprecipitation
Reference: PMID 23723238

Subunits (8):
- SEC13 (SEC13 homolog, nuclear pore and COPII component): Protein SEC13 homolog
- WDR59 (WD repeat domain 59): GATOR2 complex protein WDR59
- MIOS (meiosis regulator for oocyte development): GATOR2 complex protein MIOS
- NPRL2 (NPR2 like, GATOR1 complex subunit): GATOR1 complex protein NPRL2
- NPRL3 (NPR3 like, GATOR1 complex subunit): GATOR1 complex protein NPRL3
- DEPDC5 (DEP domain containing 5, GATOR1 subcomplex subunit): GATOR1 complex protein DEPDC5
- WDR24 (WD repeat domain 24): GATOR2 complex protein WDR24
- SEH1L (SEH1 like nucleoporin): Nucleoporin SEH1

Complex: GATOR complex
GATOR as a complex that is composed of the two subcomplexes GATOR1 complexand GATOR2 complex. GATOR as a complex that interacts with and negatively regulates the Rag guanosine triphosphatases (GTPases) which promote mTORC1 translocation to the lysosomal surface.
Functions: regulation of TORC1 signaling; regulation of cellular response to amino acid starvation
Disease: Inactivating mutations in GATOR1 components were found in glioblastomas and ovarian cancers.
